An enzyme

[Reaction]
- 6-phospho-beta-D-glucosyl-(1->4)-D-glucose + H2O = D-glucose + D-glucose 6-phosphate

[Reactions in KEGG]
- Arbutin 6-phosphate + H2O <=> Hydroquinone + beta-D-Glucose 6-phosphate (R05133)
- Salicin 6-phosphate + H2O <=> Salicyl alcohol + beta-D-Glucose 6-phosphate (R05134)
- G10518 + H2O <=> D-Glucose + D-Glucose 6-phosphate (R06112)
- 6-Phospho-beta-D-glucosyl-(1,4)-D-glucose + H2O <=> D-Glucose + D-Glucose 6-phosphate (R00839)
- Sinigrin-6-phosphate + H2O <=> Allyl isothiocyanate + Sulfate + D-Glucose 6-phosphate (R13792)

[Substrates]
- 6-phospho-beta-D-glucosyl-(1,4)-D-glucose; H2O

[Products]
- D-glucose; D-glucose 6-phosphate

[Pathways]
- Glycolysis / Gluconeogenesis (map00010)
- Starch and sucrose metabolism (map00500)

Name of this enzyme: 6-phospho-beta-glucosidase
EC 3.2.1.86
Class: Hydrolases > Glycosylases > Glycosidases, i.e. enzymes that hydrolyse O- and S-glycosyl compounds
Systematic name: 6-phospho-beta-D-glucosyl-(1->4)-D-glucose glucohydrolase
Also called: phospho-beta-glucosidase A; phospho-beta-glucosidase; phosphocellobiase; 6-phospho-beta-D-glucosyl-(1,4)-D-glucose glucohydrolase

[Comment]
- Also hydrolyses several other phospho-beta-D-glucosides, but not their non-phosphorylated forms.

[Orthologs]
- 6-phospho-beta-glucosidase (bglA, K01223): E. coli ascB, bglA, bglB
- 6-phospho-beta-glucosidase (celF, K01222): E. coli chbF

[History]
- EC 3.2.1.86 created 1976

[References]
- Palmer RE and Anderson RL. Cellobiose metabolism in Aerobacter aerogenes. 3. Cleavage of cellobiose monophosphate by a phospho- -glucosidase. J Biol Chem 247:3420-3 (1972) PMID:4624114
